Pathway: UDP-N-acetyl-alpha-D-glucosamine biosynthesis
Organism: Janthinobacterium sp. (strain Marseille) (Minibacterium massiliensis)

Class: Nucleotide-sugar biosynthesis

Sub-pathway: N-acetyl-alpha-D-glucosamine 1-phosphate from alpha-D-glucosamine 6-phosphate (route II)
Step 2 of 2: Bifunctional protein GlmU, gene glmU (mma_3441), UniProt A6T3N4, EC 2.7.7.23, 2.3.1.157
  alpha-D-glucosamine 1-phosphate + acetyl-CoA = N-acetyl-alpha-D-glucosamine 1-phosphate + CoA + H(+) [RHEA:13725]
  N-acetyl-alpha-D-glucosamine 1-phosphate + UTP + H(+) = UDP-N-acetyl-alpha-D-glucosamine + diphosphate [RHEA:13509]
  Cofactors: Mg(2+)
  Location: Cytoplasm
  Function: Catalyzes the last two sequential reactions in the de novo biosynthetic pathway for UDP-N-acetylglucosamine (UDP-GlcNAc). The C-terminal domain catalyzes the transfer of acetyl group from acetyl coenzyme A to glucosamine-1-phosphate (GlcN-1-P) to produce N-acetylglucosamine-1-phosphate (GlcNAc-1-P), which is converted into UDP-GlcNAc by the transfer of uridine 5-monophosphate (from uridine 5-triphosphate), a reaction catalyzed by the N-terminal domain.
  Evidence for the pathway: by sequence model

Sub-pathway: UDP-N-acetyl-alpha-D-glucosamine from N-acetyl-alpha-D-glucosamine 1-phosphate
Step 1 of 1: Bifunctional protein GlmU, gene glmU (mma_3441), UniProt A6T3N4, EC 2.7.7.23, 2.3.1.157
  alpha-D-glucosamine 1-phosphate + acetyl-CoA = N-acetyl-alpha-D-glucosamine 1-phosphate + CoA + H(+) [RHEA:13725]
  N-acetyl-alpha-D-glucosamine 1-phosphate + UTP + H(+) = UDP-N-acetyl-alpha-D-glucosamine + diphosphate [RHEA:13509]
  Cofactors: Mg(2+)
  Location: Cytoplasm
  Evidence for the pathway: by sequence model
